2 reactions in ModelSEED biochemistry, ordered through shared intermediates.

1. rxn23826 | IAA-Ala conjugate hydrolase | H2O + IAA-Ala <=> L-Alanine + Indoleacetate | EC 3.5.1.-, 3.5.1.M7; dG'0 -2.1 +/- 0.6 kcal/mol (eQuilibrator)
2. rxn23828 | IAA-Leu conjugate hydrolase | H2O + IAA-Leu <=> L-Leucine + Indoleacetate | EC 3.5.1.-

Name of this MetaCyc pathway: indole-3-acetate activation I
Classes: Activation; Activation/Inactivation/Interconversion